Targeting BRAF and RAS in Colorectal Cancer
Targeting BRAF and RAS in Colorectal Cancer. Helene Bellio, et al. Cancers (Basel). 2021 May;13(9):2201. PMC8124706, F2

BRAF family and activation of the MAPK pathway.

Possible Homo sapiens genes, matched automatically to the figure's text: BRAF, EGFR, KRAS, HRAS, NRAS, MAP2K7, MAP2K1, MAP2K2, EPHB2, MAPK1, MAPK3, GHRH, RAF1
